Reaction: UDP 3 O 3 hydroxydecanoyl N acetylglucosamine + H2O = UDP 3 O 3 hydroxydecanoyl D glucosamine + acetate
Not balanced or not checked.
Compounds:
- UDP 3 O 3 hydroxydecanoyl N acetylglucosamine (MNXM1094336; biggM:u3dcaga)
- H2O (WATER; mnx:WATER), H2O, charge 0, SMILES [H]O[H]
- UDP 3 O 3 hydroxydecanoyl D glucosamine (MNXM1094337; biggM:u3dcga)
- acetate (MNXM26; chebi:30089), C2H3O2, charge -1, SMILES CC(=O)[O-]

The same reaction in each source database:
- BiGG: Acetate + UDP 3 O  3 hydroxydecanoyl  D glucosamine = H2O H2O + UDP 3 O  3 hydroxydecanoyl  N acetylglucosamine

Names: UDP 3 O acetylglucosamine deacetylase hydroxydecanoil

Source identifiers: BiGG UHGADA2_1
MetaNetX MNXR163216
